3-hydroxypropionate bi-cycle
KEGG reaction R13209

## Equation
5 ATP + 6 NADPH + 3 HCO3- + Quinone + 6 H+ <=> 3 ADP + 2 AMP + 6 NADP+ + Pyruvate + 3 Orthophosphate + 2 Diphosphate + Hydroquinone + H2O

## Compounds
* H2O (C00001, H2O)
* ATP (C00002, C10H16N5O13P3)
* NADPH (C00005, C21H30N7O17P3)
* NADP+ (C00006, C21H29N7O17P3)
* ADP (C00008, C10H15N5O10P2)
* Orthophosphate (C00009, H3PO4)
* Diphosphate (C00013, H4P2O7)
* AMP (C00020, C10H14N5O7P)
* Pyruvate (C00022, C3H4O3)
* H+ (C00080, H)
* HCO3- (C00288, HCO3)
* Quinone (C15602)
* Hydroquinone (C15603)

## Comment
* Brite
* Overall reaction [br08210.html]
* Carbon fixation
* R13209
